lumiracoxib
organism not stated, Comparative Toxicogenomics Database, MeSH C473384

Lumiracoxib results in decreased activity of protein:
- PTGS2 (PMID 18092115)

Lumiracoxib results in decreased expression of:
- PTGS2 (PMID 22168216)

Interactions in context:
- MPO protein results in increased metabolism of and results in increased activity of lumiracoxib metabolite (PMID 19063590)
